Text mining of the figure suggests these Drosophila melanogaster genes: Ptth, ras, Kdm5

Caption: Model for KDM5 function in the prothoracic gland. We propose that KDM5 activates the Torso/MAPK pathway to regulate the expression of ecdysone biosynthetic genes and subsequent ecdysone production, in addition to other key cellular functions.
Paper: The histone demethylase KDM5 controls developmental timing in Drosophila by promoting prothoracic gland endocycles. Coralie Drelon, et al. Development. 2019 Dec 15;146(24):dev182568. PMC6955219, F6
Pathway figure: Model for KDM5 function in the prothoracic gland
